spermidine--8-amino-7-oxononanoate transaminase
Rhea reaction RHEA:85507

Enzyme classification: EC 2.6.1.127, spermidine--8-amino-7-oxononanoate transaminase
Equation: (8S)-8-amino-7-oxononanoate + spermidine = N-(3-aminopropyl)-4-aminobutanal + (7R,8S)-7,8-diammoniononanoate
Left side:
- (8S)-8-amino-7-oxononanoate [(8S)-8-amino-7-oxononanoic acid zwitterion]: CHEBI:149468; formula C9H17NO3, charge 0; SMILES C[C@H]([NH3+])C(=O)CCCCCC(=O)[O-]
- spermidine [spermidine(3+)]: CHEBI:57834; formula C7H22N3, charge 3; SMILES [NH3+]CCCC[NH2+]CCC[NH3+]
Right side:
- N-(3-aminopropyl)-4-aminobutanal [N-(3-ammoniopropyl)-4-ammoniobutanal]: CHEBI:58869; formula C7H18N2O, charge 2; SMILES [NH3+]CCC[NH2+]CCCC=O
- (7R,8S)-7,8-diammoniononanoate: CHEBI:149469; formula C9H21N2O2, charge 1; SMILES C[C@H]([NH3+])[C@H]([NH3+])CCCCCC(=O)[O-]
Reaction SMILES (left to right): C[C@H]([NH3+])C(=O)CCCCCC(=O)[O-].[NH3+]CCCC[NH2+]CCC[NH3+]>>[H]C(=O)CCC[NH2+]CCC[NH3+].C[C@H]([NH3+])[C@H]([NH3+])CCCCCC(=O)[O-]
Status: approved, chemically balanced.
Cross-references: MetaCyc RXN-25181; KEGG R13517

Enzymes curated in Swiss-Prot (1 proteins, 1 organisms):
- Arabidopsis thaliana (Mouse-ear cress): BIO3-BIO1, Bifunctional dethiobiotin synthetase/7,8-diamino-pelargonic acid aminotransferase, mitochondrial (B0F481; physiological direction left-to-right; experimental; PMID:40028677)

Literature: PMID:40028677
